Pathway figure: REV7: Jack of many trades
Paper: REV7: Jack of many trades. Inge de Krijger, et al. Trends Cell Biol. ;31(8):686-701. PMC7611290, F3
Text mining of the figure suggests these Homo sapiens genes: POLD2, CDC20, CDH1, APC, CDK1, EZH2, SHLD3, SHLD2, RAN, NCOA3, TCF4, BCL10, PRCC, ELK1, CLTA, PRDX2, SIM2
Text mining of the figure suggests these Mus musculus genes: Pold2, Cdc20, Cdh1, Apc, Cdk1, Ezh2, Shld3, Shld2, Ran, Ncoa3, Tcf4, Prcc, Clta, Prdx2, Sim2

Caption: Overview of the wide range of processes in which REV7 is involved through interactions with various proteins. See text, and for details. a. REV7 functions in TLS by forming Polζ together with REV3, POLD2 and POLD3. Polζ also contributes to DNA repair synthesis after HR. b. The shieldin complex, consisting of REV7, SHLD3, SHLD2 and SHLD1, counteracts resection at DNA DSBs and thereby contributes to NHEJ. c. REV7 contributes to the cellular response to DNA damage. Upon DNA damage exposure by methyl methanesulfonate (MMS), REV7 contributes to MAP kinase pathway activation through the transcription factor Elk-1. Additionally, UV-damage induces degradation of REV7. d. REV7 binds to and sequesters the APC/C-coactivator CDH1, and thereby contributes to the correct timing of mitotic progression. e. REV7 interacts with CAMP, RAN GTPase and CLTA that colocalize with REV7 at the mitotic spindle. f. REV7 contributes to primordial germ cell development and chromatin regulation. In this context, REV7 was found to interact with G9A/GLP methyltransferases and Cdk1. g. REV7 contributes to somatic hypermutation (SHM) of immunoglobulin genes and immunoglobulin class-switch recombination (CSR) through functioning in TLS and shieldin. Additionally, REV7 interacts with IpaB and ADP. Together, REV7 thereby contributes to the cellular response to pathogens. h. REV7 is dysregulated in various cancer types. In addition, REV7 interacts with NCOA3, TCF4, SIM2, HCCA2 and PRDX2 in various cellular contexts or related to cancer development and treatment. The interaction of REV7 with PRCC contributes to REV7 subcellular localization.
